klf6a (ZFIN:ZDB-GENE-021115-9)
GO-CAM causal activity model. Organism: Danio rerio.

Annotated activities:
- klf6a has DNA-binding transcription factor activity, RNA polymerase II-specific [direct assay: PMID 28803829]
- klf6a has DNA-binding transcription repressor activity, RNA polymerase II-specific [direct assay: PMID 26015096]
- klf6a has chromatin binding [direct assay: PMID 26015096]
- klf6a has cis-regulatory region sequence-specific DNA binding [direct assay: PMID 20123021]
- klf6a acts causally upstream of or within regulation of transcription by RNA polymerase II [direct assay: PMID 28803829]
- klf6a acts causally upstream of or within liver development [mutant phenotype: PMID 20430021]
- klf6a acts causally upstream of or within regulation of hematopoietic stem cell migration [genetic interaction: PMID 28803829]
- klf6a acts causally upstream of or within erythrocyte maturation [mutant phenotype: PMID 26015096]
- klf6a acts causally upstream of or within pancreas development [mutant phenotype: PMID 20430021]
- klf6a acts causally upstream of or within digestive tract development [mutant phenotype: PMID 20430021]
- klf6a acts causally upstream of or within organ growth [mutant phenotype: PMID 20430021]
- klf6a acts causally upstream of or within regulation of hematopoietic stem cell proliferation [mutant phenotype: PMID 28803829]
- klf6a acts causally upstream of or within optic nerve formation [direct assay: PMID 20123021]
Other statements:
- klf6a (located in chromatin) [direct assay: PMID 28803829]